Glucaric Acid
Rattus norvegicus, Comparative Toxicogenomics Database, MeSH D005937

Effects on cell and tissue processes:
- [Indomethacin affects carboxylic acid metabolic process] which results in decreased abundance of Glucaric Acid, in Urine (PMID 36868495)
